Pathway: thiamine diphosphate biosynthesis
Organism: Mycoplasmopsis synoviae (strain 53) (Mycoplasma synoviae)

Class: Cofactor biosynthesis

Member: Probable tRNA sulfurtransferase, gene thiI (MS53_0505), UniProt Q4A5Q7, EC 2.8.1.4
  [ThiI sulfur-carrier protein]-S-sulfanyl-L-cysteine + a uridine in tRNA + 2 reduced [2Fe-2S]-[ferredoxin] + ATP + H(+) = [ThiI sulfur-carrier protein]-L-cysteine + a 4-thiouridine in tRNA + 2 oxidized [2Fe-2S]-[ferredoxin] + AMP + diphosphate [RHEA:24176]
  [ThiS sulfur-carrier protein]-C-terminal Gly-Gly-AMP + S-sulfanyl-L-cysteinyl-[cysteine desulfurase] + AH2 = [ThiS sulfur-carrier protein]-C-terminal-Gly-aminoethanethioate + L-cysteinyl-[cysteine desulfurase] + A + AMP + 2 H(+) [RHEA:43340]
  Location: Cytoplasm
  Evidence for the pathway: by sequence model
